A KEGG ortholog group

Functional classification:
KEGG Orthology (KO) > Brite Hierarchies > Protein families: genetic information processing > Chromosome and associated proteins
KEGG Orthology (KO) > Brite Hierarchies > Protein families: signaling and cellular processes > Cytoskeleton proteins
Chromosome and associated proteins > Eukaryotic type > Centrosome formation proteins > Microtubules and associated factors > Microtubule-associated proteins
Cytoskeleton proteins > Eukaryotic cytoskeleton proteins > Microtubules > Tubulin-binding proteins > Cytoplasmic linker proteins (CLIPs) > CLIP-associating proteins

Name of this ortholog: SLAIN motif-containing protein 1/2
KEGG ortholog K16580
Symbol: SLAIN1_2

Genes in model organisms:
Homo sapiens (human): SLAIN1, SLAIN2
Mus musculus (house mouse): Slain1, Slain2
Rattus norvegicus (rat): Slain2, Slain1
Danio rerio (zebrafish): zgc:66447, slain2, slain1a

References:
van der Vaart B et al. SLAIN2 links microtubule plus end-tracking proteins and controls microtubule growth in interphase. J Cell Biol 193:1083-99 (2011) PMID:21646404
